# HCC4012
Organism: Homo sapiens
Source: CSPA celltype, cell type

Members (235):
1. ABCA1, ADAM10, ADAM17, ADCY9, ADGRE2, ADGRE5, ADGRG6, AGRN, ALCAM, ANO6, ANPEP, ANTXR1, APMAP, ASPH, ATP1B1, ATP1B3, ATP6AP1, ATRN, AXL, BCAM, BMPR2, BSG, BTN2A1, C1orf159, CACNA2D1, CALU, CCT4, CD109, CD151, CD200, CD274, CD276, CD33, CD40, CD44, CD46, CD47, CD55, CD58, CD59, CD63, CD82, CDCP1, CDH2, CDSN, CEACAM1, CEMIP2, CHST6, CLDND1, CLMP
2. CNNM4, CNTNAP1, COL1A1, COL5A2, COLEC12, CPD, CPM, CSF1, CSPG4, DCBLD1, DCBLD2, DPP4, DSG2, EGFR, EMB, EMC1, EMP1, EMP3, ENTREP3, EPHA2, EPHB2, ERAP2, EXTL3, F3, FAM234A, FAP, FAS, FBN1, FKBP10, FN1, FSTL1, GLG1, GOLM1, GPR107, GPR155, GPR39, HNRNPK, HSP90B1, HYOU1, ICAM1, ICAM5, IGF1R, IGF2R, IGSF8, IKBIP, IL6ST, ITFG1, ITGA1, ITGA2, ITGA3
3. ITGA5, ITGA6, ITGAV, ITGB1, ITGB5, JAM2, KIRREL1, L1CAM, LAMA4, LAMA5, LAMB1, LAMC1, LAMP1, LAMP2, LGALS3BP, LMAN2, LMBRD1, LNPEP, LRP1, LTBR, LYPD3, M6PR, MAN2A1, MCAM, MELTF, MICA, MME, MPZL1, MRC2, MSLN, NCAM1, NCEH1, NCLN, NEO1, NFASC, NPTN, NRP1, NT5E, NTNG1, NUP210, OSMR, P3H4, P4HA1, PACC1, PARM1, PCDHGB7, PCDHGC3, PGAP6, PIEZO1, PIGS
4. PLAU, PLAUR, PLOD1, PLOD2, PLOD3, PLPP2, PLTP, PLXNA1, PLXNB1, PLXNB2, PODXL, PON2, PRNP, PROCR, PRSS23, PTGFRN, PTK7, PTPRF, PTPRG, PTPRJ, PTPRM, PVR, PXDN, RELL1, RFNG, RPL18, RPN1, RTN4R, S1PR2, S1PR3, SCARB1, SCARB2, SEL1L, SEL1L3, SEMA3C, SEMA4D, SEMA4F, SEMA7A, SERPINH1, SIRPA, SLC11A2, SLC12A2, SLC12A6, SLC15A4, SLC19A1, SLC1A4, SLC22A4, SLC29A1, SLC39A14, SLC39A6
5. SLC3A2, SLC43A3, SLC44A2, SLC7A1, SLC9A7, SPPL2B, ST3GAL1, STIM1, STT3B, SUN2, SYPL1, TENM3, TENM4, TFPI2, TFRC, THBS1, THY1, TIE1, TM2D3, TM9SF3, TMED9, TMEM132A, TMEM30A, TMEM87A, TMEM87B, TMEM9, TNC, TPBG, TSPAN15, TSPAN3, TSPAN6, TXNDC15, UQCRC2, VASN, VIM